Type: antibody

Targets:
programmed cell death 1 (CD279) [PDCD1] (antibody, agonist; pIC50 6.3; human)
programmed cell death 1 (CD279) (antibody, agonist; pKd 6.6; monkey)
programmed cell death 1 (CD279) [PDCD1] (antibody, agonist; pKd 10.3; human)

Ligand: rosnilimab